# 1,1,2-Trichloroethane
KEGG compound C19536

Properties:
Formula: C2H3Cl3
Exact mass: 131.9300
Mol weight: 133.40

Cross-references:
CAS: 79-00-5
PubChem: 124490208
ChEBI: 36018
